IL1RAP+IL1RL2
Organism: Homo sapiens

Ligands in cell-cell communication lists:
1. IL36A (Interleukin-36 alpha): listed by CellChatDB (via LIANA), CellPhoneDB (via LIANA), ICELLNET (via LIANA), LIANA consensus, OmniPath ligrecextra; PMID 24332029, 25673295, 20959797
2. IL36B (Interleukin-36 beta): listed by CellChatDB (via LIANA), CellPhoneDB (via LIANA), ICELLNET (via LIANA), LIANA consensus, OmniPath ligrecextra; PMID 24332029, 25673295, 20959797
3. IL36G (Interleukin-36 gamma): listed by CellChatDB (via LIANA), CellPhoneDB (via LIANA), ICELLNET (via LIANA), LIANA consensus, OmniPath ligrecextra; PMID 24332029, 25673295, 20959797
4. IL1F10 (Interleukin-1 family member 10): listed by CellChatDB (via LIANA), CellPhoneDB (via LIANA), LIANA consensus, OmniPath ligrecextra
5. IL36RN (Interleukin-36 receptor antagonist protein): listed by CellChatDB (via LIANA), CellPhoneDB (via LIANA), LIANA consensus, OmniPath ligrecextra